EC 3.4.24.28: bacillolysin (BRENDA) (part 1 of 2)
Reaction: similar, but not identical, to that of thermolysin
Class: Hydrolases > Acting on peptide bonds (peptidases) > Metalloendopeptidases
Synonyms: Anilozyme P 10, bacillolysin, Bacillus metalloendopeptidase, Bacillus metalloproteinase, Bacillus neutral proteinase, Bacillus polymyxa protease, Bacillus subtilis neutral proteinase, Bae16, BL-MA, BMP1, C histolyticum neutral protease, CHNP, EC 3.4.24.4, MCP 76, Megateriopeptidase, metallo-neutral protease, MprBi, Neutral protease, neutrase, non-specific neutral protease, protease N, thermolysin-like enzyme, Thermostable neutral protease, thermoysin-like proteinase, TLP-ste, TLP-sub

Holmquist, B.; Vallee, B.L. Esterase activity of zinc neutral proteases (1976), Biochemistry, 15, 101-107.
Organisms: Bacillus subtilis
Substrates and products: 2-Furanacryloyl-Gly-OLeu-NH2 + H2O -> ?; Benzoyl-Gly-OLeu-Ala + H2O -> ?; Benzoyl-Gly-OPhe-Ala + H2O -> ?
Metals and ions: Zinc (zinc enzyme)

Morihara, K.; Tsuzuki, H.; Oka, T. Comparison of the specificities of various neutral proteinases from microorganisms (1968), Arch. Biochem. Biophys., 123, 572-588.
Organisms: Bacillus subtilis
Substrates and products: specificity overview: various synthetic peptides; Oxidized insulin B-chain + H2O -> ? (major cleavages at the peptide bonds of His5-Leu6, His10-Leu11, Ala14-Leu15, Tyr16-Leu17, Gly23-Phe24 and Phe24-Phe25)
Inhibitors (-): EDTA
pH optimum: 7

Holland, D.R.; Tronrud, D.E.; Pley, H.W.; Flaherty, K.M.; Stark, W.; Jansonius, J.N.; McKay, D.B.; Matthews, B.W. Structural comparison suggests that thermolysin and related neutral proteases undergo hinge-bending motion during catalysis (1992), Biochemistry, 31, 11310-11316.
Organisms: Bacillus cereus

Sidler, W.; Niederer, E.; Suter, F.; Zuber, H. The primary structure of Bacillus cereus neutral proteinase and comparison with thermolysin and Bacillus subtilis neutral proteinase (1986), Biol. Chem. Hoppe-Seyler, 367, 643-657.
Organisms: Bacillus cereus, Bacillus subtilis
Metals and ions: Calcium (2 calcium binding sites) [Bacillus subtilis, Bacillus cereus]
Molecular weight: primary structure of Bacillus subtilis and Bacillus cereus enzyme [Bacillus subtilis, Bacillus cereus]

Vasantha, N.; Thompson, L.D.; Rhodes, C.; Banner, C.; Nagle, J.; Filpula, D. Genes for alkaline protease and neutral protease from Bacillus amyloliquefaciens contain a large open reading frame between the regions coding for signal sequence and mature protein (1984), J. Bacteriol., 159, 811-819.
Organisms: Bacillus amyloliquefaciens
Cloning: gene contains a large open reading frame between the regions coding for signal sequence and mature protein

Takagi, M.; Imanaka, T.; Aiba, S. Nucleotide sequence and promoter region for the neutral protease gene from Bacillus stearothermophilus (1985), J. Bacteriol., 163, 824-831.
Organisms: Geobacillus stearothermophilus
Cloning: nucleotide sequence and promoter region

Stoeva, S.; Kleinschmidt, T.; Mesrob, B.; Braunitzer, G. Primary structure of a zinc protease from Bacillus mesentericus strain 76 (1990), Biochemistry, 29, 527-534.
Organisms: Bacillus pumilus, Bacillus pumilus 76
Metals and ions: Zinc (zinc enzyme) [Bacillus pumilus]
Molecular weight: of Bacillus mesentericus enzyme [Bacillus pumilus]

Pauptit, R.A.; Kalsson, R.; Picot, D.; Jenkins, J.A.; Niklaus-Reimer, A.S.; Jansonius, J.N. Crystal structure of neutral protease from Bacillus cereus refined at 3.0 A resolution and comparison with the homologous but more thermostable enzyme thermolysin (1988), J. Mol. Biol., 199, 525-537.
Organisms: Bacillus cereus
Crystal structure: crystal structure at 3.0 A resolution

Feder, J.; Keay, L.; Garrett, L.R.; Cirulis, N.; Moseley, M.H.; Wildi, B.S. Bacillus cereus neutral protease (1971), Biochim. Biophys. Acta, 251, 74-78.
Organisms: Bacillus cereus
Substrates and products: casein + H2O -> ?; Furylacryloyl-Gly-Ile-NH2 + H2O -> ?; furylacryloyl-Gly-Leu methyl ester + H2O -> ?; furylacryloyl-Gly-Leu-NH2 + H2O -> ?; Furylacryloyl-Leu-Leu-NH2 + H2O -> ?; Furylacryloyl-Phe-Phe-NH2 + H2O -> ?; Furylacryloyl-Thr-Leu-NH2 + H2O -> ?; Gly-Leu-NH2 + H2O -> ?
Metals and ions: Zinc (zinc enzyme)
Source tissue: culture filtrate
Temperature optimum: 7-7.2 °C
Thermal stability: 60 °C (15 min, 50% loss of activity without stabilizer, completely stable for 1 h in presence of 0.05 M CaCl2)
Stability: Ca2+ stabilizes against thermal inactivation; MgCl2 stabilizes

Millet, J.; Acher, R. Specificity of megateriopeptidase: an amino-endopeptidase with hydrophobic characteristics (1969), Eur. J. Biochem., 9, 456-462.
Organisms: Priestia megaterium
Substrates and products: specificity overview: peptide bonds in which leucine is involved by its amino group are rapidly split, then those of phenylalanine and lastly those of other hydrophobic residues. The residue involved in the bond by the carboxyl group may have a stimulating effect; not: benzoyl-Gly-Phe, benzoyl-Gly-Leu (carboxypeptidase A substrates), benzoyl-Gly-Arg, benzoyl-Gly-Lys (carboxypeptidase B substrates), amides (Gly-NH2, Ser-NH2, His-NH2, Arg-NH2, Met-NH2, Leu-NH2, Phe-NH2, Tyr-NH2, Trp-NH2), benzoyl-Arg ethyl ester, tosyl-Arg methyl ester, benzoyl-Tyr ethyl ester
Localisation: extracellular

Yang, M.Y.; Ferrari, E.; Henner, D.J. Cloning of the neutral protease gene of Bacillus subtilis and the use of the cloned gene to create an in vitro-derived deletion mutation (1984), J. Bacteriol., 160, 15-21.
Organisms: Bacillus subtilis

Tsuru, D.; Imajo, S.; Morikawa, S.; Yoshimoto, T.; Ishiguro, M. Zinc protease of Bacillus subtilis var. amylosacchariticus: construction of a three-dimensional model and comparison with thermolysin (1993), J. Biochem., 113, 101-105.
Organisms: Bacillus subtilis
Protein: var. amylosacchariticus
Metals and ions: Zinc (zinc enzyme)
Molecular weight: active site structure predicted by computer-aided modeling on the base of the three-dimensional structure of thermolysin

Sidler, W.; Zuber, H. Isolation procedures for thermostable neutral proteinases produced by Bacillus stearothermophilus (1980), Eur. J. Appl. Microbiol. Biotechnol., 10, 197-209.
Organisms: Geobacillus stearothermophilus
Protein: NCIB 8924 and NRRL B-3880
Source tissue: culture medium

Sidler, W.; Zuber, H. Neutral proteases with different thermostabilities from a facultative strain of Bacillus stearothermophilus grown at 40.deg. and at 50.deg (1972), FEBS Lett., 25, 292-294.
Organisms: Geobacillus stearothermophilus
Protein: NCIB 8924 and NRRL B-3880
Inhibitors (-): EDTA
Molecular weight: 34500 Da (Bacillus stearothermophilus NCIB 8924); 35000 Da (Bacillus stearothermophilus NRRL B-3880)
Temperature optimum: 7.2 °C
Thermal stability: 65 °C (Bacillus stearothermophilus NCIB 8924 enzyme stable at); 70 °C (Bacillus stearothermophilus B-3880 enzyme stable at)

Paberit, N.; Paberit, M. Inhibition of thermolysin and Bacillus brevis neutral proteinase by organic solvents and some related compounds (1992), Quant. Struct. -Act. Relat., 11, 28-33.
Organisms: Brevibacillus brevis
Substrates and products: furylacryloyl-Gly-Leu-NH2 + H2O -> ?
Inhibitors (-): organic solvents (and related compounds, overview)

Van den Burg, B.; Eijsink, V.G.H.; Vriend, G.; Veltman, O.R.; Venema, G. Rendering one autolysis site in Bacillus subtilis neutral protease resistant to cleavage reveals a new fission (1998), Biotechnol. Appl. Biochem., 27, 125-132.
Organisms: Bacillus subtilis
Substrates and products: 3-(2-furylacryloyl)-glycyl-L-leucine amide + H2O -> ?; 3-(2-furylacryloyl)-L-alanyl-L-phenylalanine amide + H2O -> ?; beta-casein + H2O -> hydrolyzed casein; insulin B chain + H2O -> ?
Inhibitors (-): N-[alpha-L-rhamnopyranosyl-oxyhydroxyphosphinyl]-L-leucyl-L-tryptophan
Ki: 0.0035 mM for N-[alpha-L-rhamnopyranosyl-oxyhydroxyphosphinyl]-L-leucyl-L-tryptophan (pH 7.5, 37°C, wild-type); 0.0037 mM for N-[alpha-L-rhamnopyranosyl-oxyhydroxyphosphinyl]-L-leucyl-L-tryptophan (pH 7.5, 37°C, mutant I157D)
KM: 0.25 mM for 3-(2-furylacryloyl)-L-alanyl-L-phenylalanine amide (pH 7.5, 37°C, mutant I157D); 0.3 mM for 3-(2-furylacryloyl)-L-alanyl-L-phenylalanine amide (pH 7.5, 37°C, wild-type); 1.3 mM for 3-(2-furylacryloyl)-glycyl-L-leucine amide (pH 7.5, 37°C, wild-type); 1.4 mM for 3-(2-furylacryloyl)-glycyl-L-leucine amide (pH 7.5, 37°C, mutant I157D)
kcat: 64 s-1 for 3-(2-furylacryloyl)-L-alanyl-L-phenylalanine amide (pH 7.5, 37°C, wild-type); 80 s-1 for 3-(2-furylacryloyl)-glycyl-L-leucine amide (pH 7.5, 37°C, mutant I157D); 99 s-1 for 3-(2-furylacryloyl)-L-alanyl-L-phenylalanine amide (pH 7.5, 37°C, mutant I157D); 256 s-1 for 3-(2-furylacryloyl)-glycyl-L-leucine amide (pH 7.5, 37°C, wild-type)
Variants: I157D (site-directed mutagenesis)
Thermal stability: 58.6 °C (T50 value at pH 7.0); 59.5 °C (T50 value at pH 5.3)
Cloning: protease-deficient strain Bacillus subtilis DB117 used as host for plasmids, subcloned in Escherichia coli for site-directed mutagenesis
Purification: wild-type and mutant TLPs
Names used: thermoysin-like proteinase; TLP-sub

Duerrschmidt, P.; Mansfeld, J.; Ulbrich-Hofmann, R. Differentiation between conformational and autoproteolytic stability of the neutral protease from Bacillus stearothermophilus containing an engineered disulfide bond (2001), Eur. J. Biochem., 268, 3612-3618.
Organisms: Geobacillus stearothermophilus
Substrates and products: N-(3-[2-furyl]acryloyl)-Gly-Leu amide + H2O -> ?
Inhibitors (-): guanidine hydrochloride (competitive inhibitor)
Ki: 1000 mM for guanidine hydrochloride (pH 7.5, 25°C)
Variants: G8C/N60C (double mutation)
Temperature optimum: 60 °C (activity toward N-(3-[2-furyl]acryloyl)-Gly-Leu amide is 4 times higher than at 25°C)
Temperature range: 25-65 °C
Thermal stability: 92.5 °C (G8C/N60C double mutation extremely thermostable, half-life 35.9 min)
Purification: wild-type and mutant enzymes
Names used: Neutral protease

Niu, Q.; Huang, X.; Zhang, L.; Li, Y.; Li, J.; Yang, J.; Zhang, K. A neutral protease from Bacillus nematocida, another potential virulence factor in the infection against nematodes (2006), Arch. Microbiol., 185, 439-448.
Organisms: Bacillus nematocida
Substrates and products: Bovine serum albumin + H2O -> ? (8.7% of the activity with denatured casein); Collagen + H2O -> ? (1.3% of the activity with denatured casein); Denatured casein + H2O -> ?; denatured collagen + H2O -> ? (11.5% of the activity with denatured casein); Gelatin + H2O -> ? (9% of the activity with denatured casein); nematode cuticle + H2O -> ? (2.8% of the activity with denatured casein); skimmed milk + H2O -> ? (60% of the activity with denatured casein)
Metals and ions: Ca2+ (100 mM, 60% activation)
Inhibitors (-): Al3+; dithiothreitol (5 mM, 83% residual activity); Hg2+; phenylmethylsulfonyl fluoride (0.1 mM, 77% residual activity); Zn2+
Specific activity: 55.6 µmol/min/mg (pH 6.5, 55°C)
Localisation: extracellular
Subunits: x * 40000, SDS-PAGE
Molecular weight: 40000 Da (x * 40000, SDS-PAGE)
pH optimum: 6.5
pH range: 6.5-11 (decrease of activity from pH 6.5 to 11); 11 (no residual activity)
Temperature optimum: 55 °C
pH stability: 4 (1h, less than 40% remaining activity); 5-8 (stable within this range)
Thermal stability: 30-60 °C (stable for 30 min); 70 °C (1 h, complete inactivation)
Names used: Bae16

Duerrschmidt, P.; Mansfeld, J.; Ulbrich-Hofmann, R. An engineered disulfide bridge mimics the effect of calcium to protect neutral protease against local unfolding (2005), FEBS J., 272, 1523-1534.
Organisms: Geobacillus stearothermophilus
Substrates and products: 2-aminobenzoyl-AGLA-4-nitrobenzylamide + H2O -> ?
Variants: G8C/N60C (introduction of disulfide bridge fixing the region near calcium binding site III. At guanidinium/HCl concentrations above 7.5 M, mutant unfolds distinctly more slowly than wild-type. Below 7.5 M guanidinium/HCl, mutant behaves similar to wild-type); W55F (higher Ca2+ concentration is needed than for wild-type for occupation of Ca2+-binding site III at amino acids 55-59)

Narasaki, R.; Kuribayashi, H.; Shimizu, K.; Imamura, D.; Sato, T.; Hasumi, K. Bacillolysin MA, a novel bacterial metalloproteinase that produces angiostatin-like fragments from plasminogen and activates protease zymogens in the coagulation and fibrinolysis systems (2005), J. Biol. Chem., 280, 14278-14287.
Organisms: Priestia megaterium, Priestia megaterium A9542
Protein: A9542 [Priestia megaterium, Priestia megaterium A9542]
Substrates and products: 3-(2-furylacryloyl)-glycyl-L-leucine amide + H2O -> ? [Priestia megaterium, Priestia megaterium A9542]; casein + H2O -> ? [Priestia megaterium, Priestia megaterium A9542]; coagulation factor X + H2O -> ? [Priestia megaterium, Priestia megaterium A9542]; Gelatin + H2O -> ? [Priestia megaterium, Priestia megaterium A9542]; plasminogen + H2O -> angiostatin + mini-plasminogen (cleavage mainly at S441-V442) [Priestia megaterium]; protein C + H2O -> ? [Priestia megaterium, Priestia megaterium A9542]; prothrombin + H2O -> thrombin + thrombin propeptide [Priestia megaterium]; prourokinase + H2O -> urokinase + urokinase propeptide [Priestia megaterium]
Activators (+): CoCl2 (0.3 mM, 1.8fold increase in activity) [Priestia megaterium]
Inhibitors (-): EDTA (1 mM, complete inhibition) [Priestia megaterium]; not inhibitory: 1 mM iodoacetic acid, 1 mM phenylmethylsulfonyl fluoride, 0.5 mM leupeptin, 0.5 mM pepstatin, 0.005 mM alpah2-plasmin inhibitor [Priestia megaterium]; Zn2+ (1 mM, 80% loss of activity) [Priestia megaterium]
KM: 0.003 mM for plasminogen (pH 7.4, 25°C) [Priestia megaterium]
kcat: 0.7 s-1 for plasminogen (pH 7.4, 25°C) [Priestia megaterium]
Subunits: x * 35300, SDS-PAGE [Priestia megaterium]
Molecular weight: 35300 Da (x * 35300, SDS-PAGE) [Priestia megaterium]
pH optimum: 7.4 [Priestia megaterium]
Temperature optimum: 60 °C [Priestia megaterium]
pH stability: 4 (60 min, complete loss of activity) [Priestia megaterium]; 5-9 (37°C, 60 min, stable) [Priestia megaterium]; 11.7 (60 min, complete loss of activity) [Priestia megaterium]
Thermal stability: 25-60 °C (stable) [Priestia megaterium]; 70 °C (20 min, 65% loss of activity) [Priestia megaterium]
Names used: BL-MA [Priestia megaterium]

Mansfeld, J.; Petermann, E.; Duerrschmidt, P.; Ulbrich-Hofmann, R. The propeptide is not required to produce catalytically active neutral protease from Bacillus stearothermophilus (2005), Protein Expr. Purif., 39, 219-228.
Organisms: Geobacillus stearothermophilus
Substrates and products: casein + H2O -> ?
Specific activity: 65.5 µmol/min/mg
Purification: after expression in Escherichia coli with N-terminal His-tag
Renaturation: renaturation of enzyme from inclusion bodies after solubilization using guanidine hydrochloride
Application: synthesis (production of enzyme as an active mature enzyme in Escherichia coli in the absence of its prosequence. Expression of enzyme with N-terminal His-tag, which accumulates as inclusion bodies and renaturation after solubilization using guanidine hydrochloride)
Names used: TLP-ste

Mansfeld, J.; Ulbrich-Hofmann, R. The stability of engineered thermostable neutral proteases from Bacillus stearothermophilus in organic solvents and detergents (2007), Biotechnol. Bioeng., 97, 672-679.
Organisms: Geobacillus stearothermophilus
Substrates and products: 3-(2-furylacryloyl)-glycyl-L-leucinamide + H2O -> ?; casein + H2O -> ?
Specific activity: 78.5 µmol/min/mg (Boilysin at 37°C with casein as substrate); 81.5 µmol/min/mg (pseudo wild type at 37°C with casein as substrate); 81.9 µmol/min/mg (wild type enzyme at 37°C with casein as substrate); 82.4 µmol/min/mg (double mutant G8C/N60C at 37°C with casein as substrate); 242 µmol/min/mg (wild type enzyme at temperature optimum 75°C); 273 µmol/min/mg (pseudo wild type at temperature optimum 75°C); 375 µmol/min/mg (double mutant G8C/N60C at temperature optimum 80°C); 608 µmol/min/mg (boilysin at temperature optimum 95°C)
Variants: G8C/N60C (double mutant temperature optimum at 80°C, increased thermal stability)
Temperature optimum: 75 °C (wild type enzyme); 75 °C (pseudo wild type); 80 °C (double mutant G8C/N60C); 95 °C (boilysin)
Organic solvents: 2-propanol (48 h, 37°C, 50% residual activity with 44.5% (v/v) and 65.5% (v/v) for pseudo wild-type and mutant G8C/N60C respectively); Acetone (48 h, 37°C, 50% residual activity with 30.0% (v/v) and 50.1% (v/v) for pseudo wild-type and mutant G8C/N60C respectively); acetonitrile (48 h, 37°C, 50% residual activity with 30.6% (v/v) and 51.6% (v/v) for pseudo wild-type and mutant G8C/N60C respectively); dimethylformamide (48 h, 37°C, 50% residual activity with 29.8% (v/v) and 45.8% (v/v) for pseudo wild-type and mutant G8C/N60C respectively); dioxane (48 h, 37°C, 50% residual activity with 32.1% (v/v) and 47.9% (v/v) for pseudo wild-type and mutant G8C/N60C respectively); DMSO (48 h, 37°C, 50% residual activity with 32.9% (v/v) and 48.7% (v/v) for pseudo wild-type and mutant G8C/N60C respectively); Methanol (48 h, 37°C, 50% residual activity with 56.6% (v/v) and 86.4% (v/v) for pseudo wild-type and mutant G8C/N60C respectively)

Albillos, S.M.; Busto, M.D.; Perez-Mateos, M.; Ortega, N. Analysis by capillary electrophoresis of the proteolytic activity of a Bacillus subtilis neutral protease on bovine caseins (2007), Int. Dairy J., 17, 1195-1200.
Organisms: Bacillus subtilis

Zhang, M.; Zhao, C.; Du, L.; Lu, F.; Gao, C. Expression, purification, and characterization of a thermophilic neutral protease from Bacillus stearothermophilus in Bacillus subtilis (2008), Sci. China C Life Sci., 51, 52-59.
Organisms: Geobacillus stearothermophilus
Protein: nprS (P43133)
Substrates and products: casein + H2O -> ?
Specific activity: 16530 microg Tyr produced per min, pH 7.5, 65°C
Subunits: x * 35000, SDS-PAGE
Molecular weight: 35000 Da (x * 35000, SDS-PAGE)
pH optimum: 7.5
pH range: 5.5 (sharp decrease in activity below); 6.5-9
Temperature optimum: 65 °C
Thermal stability: 65 °C (1 h, 80% residual activity)
Cloning: expression in Bacillus subtilis
Purification: recombinant enzyme

Duerrschmidt, P.; Mansfeld, J.; Ulbrich-Hofmann, R. Refolding of the non-specific neutral protease from Bacillus stearothermophilus proceeds via an autoproteolytically sensitive intermediate (2010), Biophys. Chem., 147, 66-73.
Organisms: Geobacillus stearothermophilus
Substrates and products: 2-aminobenzoyl-Ala-Gly-Leu-Ala-4-nitrobenzylamide + H2O -> ?; casein + H2O -> ?
Metals and ions: Ca2+ (5 mM Ca2+ stabilizes the enzyme); Zn2+ (Zn2+ ions, although essential cofactors and exhibiting extremely high affinity, are without effect on the stability)
Variants: G8C/N60C (thermostable variant of the non-specific neutral protease)
Stability: native wild type and G8C/N60C enzymes are stable toward autoproteolysis and keep their structural integrity for several weeks
Renaturation: protease activity can be significantly regained if the completely unfolded enzyme is transferred from 8 M guanidine-HCl into native-like conditions (0.4 M guanidine-HCl) by dilution with buffer
Names used: non-specific neutral protease

Rudakova, N.L.; Balaban, N.P.; Danilova, Y.V.; Rudenskaya, G.N.; Sharipova, M.R. Characteristics of a novel secreted zinc-dependent endopeptidase of Bacillus intermedius (2010), Biochemistry (Moscow), 75, 1294-1301.
Organisms: Bacillus intermedius
Protein: mprBi (B3V4Z0) (gene mprBi)
Substrates and products: azocasein + H2O -> ?; Dnp-AALR-NH2 + H2O -> ?; Dnp-AAVR + H2O -> ?; Dnp-GGFR + H2O -> ?; Dnp-GGIR + H2O -> ?; Dnp-GGK + H2O -> ?; Dnp-GGLR + H2O -> ?; analysis of substrate specificity of MprBi using synthetic chromogenic substrates, MALDI-TOF mass spectrometric product analysis, overview
Metals and ions: Ca2+ (30% activation at 10 mM); Mg2+ (20% activation at 10 mM); Zn2+ (secreted zinc-dependent endopeptidase, addition of exogenous Zn2+ at 0.01 mM inhibits the enzyme)
Inhibitors (-): 1,10-phenanthroline (94.2% inhibition at 0.5 mM, 100% at 5 mM); Co2+; Cu2+; EDTA (4% inhibition at 0.5 mM, 94.3% at 5 mM); HgCl2 (49% inhibition at 0.5 mM, 60% at 5 mM); no inhibition by protein trypsin inhibitor; Ni2+; PCMB (6% inhibition at 0.5 mM, 98.1% at 5 mM); PMSF (6% inhibition at 0.5 mM, 9% at 5 mM); Zn2+ (secreted zinc-dependent endopeptidase, addition of exogenous Zn2+ at 0.01 mM inhibits the enzyme)
KM: 0.06 mM for azocasein (recombinant wild-type enzyme, pH 8.0, 37°C)
kcat: 1210 s-1 for azocasein (recombinant wild-type enzyme, pH 8.0, 37°C)
Specific activity: 0.0057 µmol/min/mg (with substrate Dnp-AAVR, pH 8.0, 37°C); 0.0145 µmol/min/mg (with substrate Dnp-GGLR, pH 8.0, 37°C); 0.0264 µmol/min/mg (with substrate Dnp-GGK, pH 8.0, 37°C); 0.0282 µmol/min/mg (with substrate Dnp-GGIR, pH 8.0, 37°C); 0.0365 µmol/min/mg (with substrate Dnp-GGFR, pH 8.0, 37°C); 0.0515 µmol/min/mg (with substrate Dnp-AALR-NH2, pH 8.0, 37°C); 17.4 µmol/min/mg (with substrate azocasein, recombinant purified wild-type enzyme, pH 8.0, 37°C)
Function: evolution (MprBi is a metzincin clan adamalysin/reprolysin-like metalloprotease and belongs to the class of zinc-dependent metalloproteinases)
Localisation: extracellular (secreted zinc-dependent endopeptidase)
Subunits: x * 19000, SDS-PAGE
Molecular weight: 19000 Da (x * 19000, SDS-PAGE)
pH optimum: 8 (asay at)
Temperature optimum: 37 °C (assay at)
Temperature range: 22-70 °C (activity range)
pI: 5.4
Cloning: gene mprBi, DNA and amino acid sequence determination and analysis, enzyme expression in Bacillus subtilis and secretion to the culture medium
Purification: recombinant enzyme from Bacillus subtilis culture medium by ammonium sulfate fractionation and hydrophobic interaction chromatography to homogeneity
Names used: MprBi

Niu, Q.; Tian, Y.; Zhang, L.; Xu, X.; Niu, X.; Xia, Z.; Lei, L.; Zhang, K.Q.; Huang, X. Overexpression of the key virulence proteases Bace16 and Bae16 in Bacillus nematocida B16 to improve its nematocidal activity (2011), J. Mol. Microbiol. Biotechnol., 21, 130-137.
Organisms: Hathewaya histolytica, Paenibacillus polymyxa
Substrates and products: azocasein + H2O -> ? [Paenibacillus polymyxa, Hathewaya histolytica]; fluorescein isothyocyanate-conjugated bovine serum albumin + H2O -> ? [Paenibacillus polymyxa, Hathewaya histolytica]; C histolyticum neutral protease, CHNP, shows similar preferences for specific amino acid sequences as thermolysin, EC 3.4.24.27, and Bacillus polymyxa protease, which cleave on the amino terminal side of hydrophobic amino acids such as leucine [Paenibacillus polymyxa, Hathewaya histolytica]
Localisation: extracellular (the enzyme is secreted) [Paenibacillus polymyxa, Hathewaya histolytica]
Subunits: x * 34000, SDS-PAGE [Paenibacillus polymyxa, Hathewaya histolytica]
Molecular weight: 34000 Da (x * 34000, SDS-PAGE) [Paenibacillus polymyxa, Hathewaya histolytica]
Temperature optimum: 35 °C (assay at) [Paenibacillus polymyxa, Hathewaya histolytica]
Purification: extracellular enzyme from culture medium by anion exchange chromatography [Paenibacillus polymyxa]; extracellular enzyme from culture medium by several chromatographic steps including one affinity based step [Hathewaya histolytica]
Names used: Bacillus polymyxa protease [Paenibacillus polymyxa]; C histolyticum neutral protease [Hathewaya histolytica]; CHNP [Hathewaya histolytica]; Neutral protease [Paenibacillus polymyxa, Hathewaya histolytica]

Wang, J.; Xu, A.; Wan, Y.; Li, Q. Purification and characterization of a new metallo-neutral protease for beer brewing from Bacillus amyloliquefaciens SYB-001 (2013), Appl. Biochem. Biotechnol., 170, 2021-2033.
Organisms: Bacillus amyloliquefaciens, Bacillus amyloliquefaciens SYB-001
Protein: isolated from soil [Bacillus amyloliquefaciens, Bacillus amyloliquefaciens SYB-001]
Natural substrates and products: casein + H2O -> ? [Bacillus amyloliquefaciens, Bacillus amyloliquefaciens SYB-001]
Metals and ions: Ca2+ (activates 20% at 10 mM) [Bacillus amyloliquefaciens]; Li+ (activates 20% at 10 mM) [Bacillus amyloliquefaciens]; Mg2+ (activates 20% at 10 mM) [Bacillus amyloliquefaciens]; Mn2+ (activates 2.90fold at 10 mM) [Bacillus amyloliquefaciens]; Zn2+ (a zinc metalloprotease) [Bacillus amyloliquefaciens]
Activators (+): Tween-20 (1.61fold activation at 50 mM) [Bacillus amyloliquefaciens]; Tween-80 (1.34fold activation at 50 mM) [Bacillus amyloliquefaciens]
Inhibitors (-): 2-mercaptoethanol (27% inhibition at 50 mM) [Bacillus amyloliquefaciens]; Ba2+ (88% inhibition at 10 mM) [Bacillus amyloliquefaciens]; Cu2+ (30% inhibition at 10 mM) [Bacillus amyloliquefaciens]; dithio-bis-nitrobenzoic acid (64% inhibition at 50 mM) [Bacillus amyloliquefaciens]; dithiothreitol (70% inhibition at 50 mM) [Bacillus amyloliquefaciens]; EDTA (complete inhibition at 50 mM, can be reversed by Zn2+) [Bacillus amyloliquefaciens]; Fe2+ (86% inhibition at 10 mM) [Bacillus amyloliquefaciens]; Fe3+ (98% inhibition at 10 mM) [Bacillus amyloliquefaciens]; SDS (37% inhibition at 50 mM) [Bacillus amyloliquefaciens]; Triton X-100 (slight inhibition at 50 mM) [Bacillus amyloliquefaciens]; Zn2+ (19% inhibition at 10 mM) [Bacillus amyloliquefaciens]
KM: purified enzyme, Km value of 3.97 mg/ml and Vmax value of 657 U/mg/min of substrate casein [Bacillus amyloliquefaciens]
Specific activity: 11280 µmol/min/mg (purified native enzyme, pH 7.0, 40°C) [Bacillus amyloliquefaciens]
Subunits: x * 37000, SDS-PAGE, x * 36800, about, mass spectrometry [Bacillus amyloliquefaciens]
Molecular weight: 36800 Da (x * 37000, SDS-PAGE, x * 36800, about, mass spectrometry) [Bacillus amyloliquefaciens]; 37000 Da (x * 37000, SDS-PAGE, x * 36800, about, mass spectrometry) [Bacillus amyloliquefaciens]
pH optimum: 7 [Bacillus amyloliquefaciens]
pH range: 6-10 [Bacillus amyloliquefaciens]
Temperature optimum: 50 °C [Bacillus amyloliquefaciens]
Temperature range: 30-70 °C (activity range, 41% of maximal activity at 30°C, 50% at 70°C) [Bacillus amyloliquefaciens]
pH stability: 4-5 (purified extracellular enzyme, 50°C, loss of 70% activity after 60 min) [Bacillus amyloliquefaciens]; 6 (purified extracellular enzyme, 50°C, no loss of activity after 60 min, stable at) [Bacillus amyloliquefaciens]; 7 (purified extracellular enzyme, 50°C, loss of 20% activity after 60 min) [Bacillus amyloliquefaciens]; 8-10 (purified extracellular enzyme, 50°C, loss of 40% activity after 60 min) [Bacillus amyloliquefaciens]
Thermal stability: 40-50 °C (purified extracellular enzyme, pH 7.0, about 70% activity remaining after 60 min, rapid loss of activity above 60°C) [Bacillus amyloliquefaciens]; 60 °C (purified extracellular enzyme, pH 7.0, loss of over 80% activity after 10 min, inactivation after 60 min) [Bacillus amyloliquefaciens]
Purification: native extracellular enzyme 5.6fold from culture supernatant by ammonium sulfate fractionation, anion exchange and hydrophobic interaction chromatography, and gel filtration [Bacillus amyloliquefaciens]
Application: food industry (in the beer brewing process, the neutral protease during mashing process can release more amino acids from wort such as aspartic acid, arginine, methione, and histidine, resulting in a better amino acid profile in wort) [Bacillus amyloliquefaciens]
Names used: metallo-neutral protease [Bacillus amyloliquefaciens]; Neutral protease [Bacillus amyloliquefaciens]

Luo, X.; Chen, L.; Huang, Q.; Zheng, J.; Zhou, W.; Peng, D.; Ruan, L.; Sun, M. Bacillus thuringiensis metalloproteinase Bmp1 functions as a nematicidal virulence factor (2013), Appl. Environ. Microbiol., 79, 460-468.
Organisms: Bacillus thuringiensis, Bacillus thuringiensis YBT-1518
Protein: bmp1;YBT1518_14120 (L0AQH5) (gene bmp1) [Bacillus thuringiensis, Bacillus thuringiensis YBT-1518]
Natural substrates and products: purified Bmp1 protein shows metalloproteinase activity and toxicity against Caenorhabditis elegans, Bmp1 protein destroys the intestinal tissues of Caenorhabditis elegans [Bacillus thuringiensis, Bacillus thuringiensis YBT-1518]
Substrates and products: casein + H2O -> ? [Bacillus thuringiensis, Bacillus thuringiensis YBT-1518]
Metals and ions: Co2+ (30% activation at 8 mM, 40% inhibition at 10 mM) [Bacillus thuringiensis]; no effect by Ca2+ [Bacillus thuringiensis]; Zn2+ (required, exogenous Zn2+ activates at 1 mM) [Bacillus thuringiensis]
Inhibitors (-): Ca2+ (30-40% inhibition at 4-8 mM) [Bacillus thuringiensis]; Co2+ (30% activation at 8 mM, 40% inhibition at 10 mM) [Bacillus thuringiensis]; EDTA (about 50% inhibition at 4-10 mM) [Bacillus thuringiensis]; Mg2+ (72% inhibition at 4-8 mM) [Bacillus thuringiensis]; Mn2+ (64% inhibition at 4-8 mM) [Bacillus thuringiensis]; pepstatin A (slight inhibition) [Bacillus thuringiensis]; PMSF (about 50% inhibition at 4-8 mM) [Bacillus thuringiensis]; Zn2+ (57% inhibition at 8 mM) [Bacillus thuringiensis]
Function: evolution (metalloproteinase Bmp1 encompasses a consecutive N-terminal signal peptide, an FTP superfamily domain, an M4 neutral protease GluZincin superfamily, two Big-3 superfamily motifs, and a Gram-positive anchor superfamily motif as a C-terminal domain) [Bacillus thuringiensis]; physiological function (Bmp1 metalloproteinase is a nematicidal virulence factor, purified Bmp1 protein shows metalloproteinase activity and toxicity against Caenorhabditis elegans, addition of Cry5Ba to Bmp1 protein enhances the toxicity by 7.9fold) [Bacillus thuringiensis]
pH optimum: 7.4 [Bacillus thuringiensis]
pH range: 5-10 (activity range, recombinant enzyme) [Bacillus thuringiensis]
Temperature optimum: 40 °C [Bacillus thuringiensis]
Temperature range: 20-60 °C (activity range, recombinant enzyme) [Bacillus thuringiensis]
Cloning: gene bmp1, recombinant expression in Escherichia coli strain BL21(DE3) [Bacillus thuringiensis]
Purification: recombinant enzyme from Escherichia coli strain BL21(DE3) [Bacillus thuringiensis]
Names used: BMP1 [Bacillus thuringiensis]

Saxena, R.; Singh, R. MALDI-TOF MS and CD spectral analysis for identification and structure prediction of a purified, novel, organic solvent stable, fibrinolytic metalloprotease from Bacillus cereus B80 (2015), BioMed Res. Int., 2015, 527015.
Organisms: Bacillus cereus, Bacillus cereus B80
Substrates and products: Bovine serum albumin + H2O -> ? [Bacillus cereus, Bacillus cereus B80]; casein + H2O -> ? [Bacillus cereus, Bacillus cereus B80]; Collagen + H2O -> ? [Bacillus cereus, Bacillus cereus B80]; fibrinogen + H2O -> fibrin + ? [Bacillus cereus]; Gelatin + H2O -> ? [Bacillus cereus, Bacillus cereus B80]; the enzyme is able to hydrolyze various proteins with highest affinity towards casein followed by bovine serum albumin and gelatin [Bacillus cereus, Bacillus cereus B80]
Metals and ions: metalloprotease [Bacillus cereus]
KM: Michaelis-Menten kinetics [Bacillus cereus]
Specific activity: 3556 µmol/min/mg (purified enzyme, pH 7.5, 37°C) [Bacillus cereus]
Function: evolution (the enzyme exhibits 70-93% similarity with zinc metalloproteases from various strains Bacillus sp. specifically from Bacillus cereus group, 22-24% identity with bacillolysin from Bacillus cereus, mass spectrometry) [Bacillus cereus]
Subunits: x * 26000, SDS-PAGE [Bacillus cereus]
Molecular weight: 26000 Da (x * 26000, SDS-PAGE) [Bacillus cereus]
pH optimum: 8 [Bacillus cereus]
pH range: 6-10 (activity range) [Bacillus cereus]
Temperature optimum: 60 °C [Bacillus cereus]
Temperature range: 30-70 °C (activity range) [Bacillus cereus]
pH stability: 6-9 (purified enzyme, 60°C, loss of 20-25% activity after 10 min) [Bacillus cereus]; 10 (purified enzyme, 60°C, loss of 40% activity after 10 min) [Bacillus cereus]
Thermal stability: 30 °C (purified enzyme, 2 h, stable) [Bacillus cereus]; 40-50 °C (purified enzyme, 2 h, loss of 16-22% activity) [Bacillus cereus]; 60 °C (purified enzyme, loss of 30% activity after 1 h, and loss of 56% activity after 2 h) [Bacillus cereus]; 70 °C (purified enzyme, loss of 50% activity after 1 h) [Bacillus cereus]
Organic solvents: the enzyme exhibits strong fibrinolytic, collagenolytic, and gelatinolytic properties and stability in various organic solvents, overview [Bacillus cereus]
Cloning: DNA and amino acid sequence determination and analysis, sequence comparisons and phylogenetic analysis [Bacillus cereus]
Purification: native enzyme 13.1fold by ethanol precipitation, gel filtration, and anion exchange chromatography [Bacillus cereus]